MNXR148862: 3'-phosphoadenylylsulfate:triglucosyl-1-O-alkyl-2-O-acylglycerol 6-sulfotransferase

Reaction: adenosine 3',5'-bisphosphate + 6-O-sulfo-alpha-D-Glc-(1->6)-alpha-D-Glc-(1->6)-alpha-D-Glc-(1->3)-1-O-alkyl-2-O-acylglycerol = 3'-phosphoadenylyl sulfate + an alpha-D-glucosyl-(1->6)-alpha-D-glucosyl-(1->6)-alpha-D-glucosyl-(1->3)-1-alkyl-2-acylglycerol
Mass and charge balanced.
Compounds:
- adenosine 3',5'-bisphosphate (MNXM1103458; chebi:58343), C10H11N5O10P2, charge -4, SMILES NC1=NC=NC2=C1N=CN2[C@@H]1O[C@H](COP(=O)([O-])[O-])[C@@H](OP(=O)([O-])[O-])[C@H]1O
- 6-O-sulfo-alpha-D-Glc-(1->6)-alpha-D-Glc-(1->6)-alpha-D-Glc-(1->3)-1-O-alkyl-2-O-acylglycerol (MNXM737295; chebi:17139), C22H36O22S*2, charge 0, SMILES [*]OCC(CO[C@H]1O[C@H](CO[C@H]2O[C@H](CO[C@H]3O[C@H](COS(=O)(=O)O)[C@@H](O)[C@H](O)[C@H]3O)[C@@H](O)[C@H](O)[C@H]2O)[C@@H](O)[C@H](O)[C@H]1O)OC([*])=O
- 3'-phosphoadenylyl sulfate (MNXM1104555; chebi:58339), C10H11N5O13P2S, charge -4, SMILES NC1=NC=NC2=C1N=CN2[C@@H]1O[C@H](COP(=O)([O-])OS(=O)(=O)[O-])[C@@H](OP(=O)([O-])[O-])[C@H]1O
- an alpha-D-glucosyl-(1->6)-alpha-D-glucosyl-(1->6)-alpha-D-glucosyl-(1->3)-1-alkyl-2-acylglycerol (MNXM729929; chebi:16295), C22H36O19*2, charge 0, SMILES [*]OCC(CO[C@H]1O[C@H](CO[C@H]2O[C@H](CO[C@H]3O[C@H](CO)[C@@H](O)[C@H](O)[C@H]3O)[C@@H](O)[C@H](O)[C@H]2O)[C@@H](O)[C@H](O)[C@H]1O)OC([*])=O
EC numbers: 2.8.2.19 (triglucosylalkylacylglycerol sulfotransferase)

The same reaction in each source database:
- KEGG R04643 (3'-phosphoadenylylsulfate:triglucosyl-1-O-alkyl-2-O-acylglycerol 6-sulfotransferase): 3'-Phosphoadenylyl sulfate + alpha-D-Glucosyl-1,6-alpha-D-glucosyl-1,6-alpha-D-glucosyl-1,3-1-O-alkyl-2-O-acylglycerol <=> Adenosine 3',5'-bisphosphate + 6-Sulfo-alpha-D-glucosyl-1,6-alpha-D-glucosyl-1,6-alpha-D-glucosyl-1,3-1-O-alkyl-2-O-acylglycerol
- ModelSEED rxn06753 (3'-Phosphoadenylylsulfate:triglucosyl-1-O-alkyl-2-O-acylglycerol 6-sulfotransferase; 3'-Phosphoadenylylsulfate:triglucosyl-1-O-alkyl-2-O-acylglycerol; 6-sulfotransferase; R04643): 3-phosphoadenylylsulfate + alpha-D-Glucosyl-1,6-alpha-D-glucosyl-1,6-alpha-D-glucosyl-1,3-1-O- alkyl-2-O-acylglycerol = Adenosine 3-5-bisphosphate + H+ + 6-Sulfo-alpha-D-glucosyl-1,6-alpha-D-glucosyl-1,6-alpha-D-glucosyl- 1,3-1-O-alkyl-2-O-acylglycerol
